Carnitine Hydrochloride (cpd30660) in ModelSEED biochemistry

Formed in:
- Carnitine Hydrochloride [inside] <=> Carnitine Hydrochloride [outside] (rxn39235)